Organism: Mus musculus
Source: Phospho.ELM

Substrates and sites (4):
- Dlg2 (discs large MAGUK scaffold protein 2): Y348 DDYTRPPEPVYSTVNKLCDKP; PMID 13129934
- Grin2b (glutamate receptor, ionotropic, NMDA2B (epsilon 2)): Y932 LDFIRRESSVYDISEHRRSFT; Y1039 SSKHSQLSDLYGKFSFKSDRY; Y1070 VSDISTHTVTYGNIEGNAAKR; Y1109 RREFDEIELAYRRRPPRSPDH; Y1252 CEACKKAGNLYDISEDNSLQE; Y1336 DKGRFMDGSPYAHMFEMPAGE; Y1472 AFNGSSNGHVYEKLSSIESDV; PMID 11024032, 12451687
- Kit (Kit proto-oncogene receptor tyrosine kinase): Y934 KQISDSTKHIYSNLANCNPNP; PMID 12374739
- Pld2 (phospholipase D2): Y11 MTVTQKNLFPYGDYLNSSQLH; Y14 TQKNLFPYGDYLNSSQLHMEP; Y165 SARHTASKQKYLENYLNRLLT; Y470 LAFGRWDDVQYRLTDLGDPSE; PMID 15282299

Kinase or kinase group: Fyn (Fyn proto-oncogene, Src family tyrosine kinase)
